Fatty Acid Beta Oxidation, Decreased leads to Decreased, Ketogenesis (production of ketone bodies)
Key event relationship 1749, AOP-Wiki
Upstream event: Fatty Acid Beta Oxidation, Decreased
Downstream event: Decreased, Ketogenesis (production of ketone bodies)

Taxa (evidence): mouse (moderate), human (moderate)
Life stages: Adult, reproductively mature (moderate)
Sex: Male (moderate), Female (moderate)

Part of:
- Antagonist binding to PPARα leading to body-weight loss (AOP 6)

Description:
Peroxisomes participate in a variety of lipid metabolic pathways including the beta-oxidation of very long-straight chain (<20 C in length) or branched –chain acyl-CoAs (Lazarow 1978, Kersten 2014). The peroxisomal beta-oxidation pathway is not directly coupled to the electron transport chain and oxidative phosporylation, therefore the first oxidation reaction loses energy to heat (H2O2 production) while in the second step, energy is captured in the metabolically accessible form of high-energy electrons in NADH (Mannaerts and Van Veldhoven 1993, Desvergne and Wahli 1999). The peroxisomal beta-oxidation pathway provides fatty acid chain shortening where two carbons are removed in each round of oxidation in the form of acetyl-CoA (Desvergne and Wahli 1999). The shortened chain fatty acids (<20C) can then be transported to the mitochondria to undergo mitochondrial beta-oxidation for complete metabolism of the carbon substrate for cellular energy production (Desvergne and Wahli 1999). Mitochondrial fatty acid beta oxidation catabolizes short, medium and long chain fatty acids (<C20) into acetyl-CoA and ATP. The production of acetyl-CoA monomers is important as they serve as fundamental units for metabolic energy production (ATP) via the citric acid cycle followed by electron-transport chain mediated oxidative phosphorylation (Nelson and Cox, 2000A). Acetyl-CoA is also a fundamental units of energy storage via gluconeogenesis (Nelson and Cox, 2000B) and lipogenesis (Nelson and Cox, 2000C). The liver plays a key role in processing the fundamental energy substrate, acetyl-CoA, into metabolic currencies that contribute to the systemic cellular energy needs of the whole organism. The liver represents a key organ involved in systemic energy distribution given its ability to synthesize glucose (an ability shared only with the kidney, Gerich et al 2001) as well as its exclusive role in the generation of ketone bodies (Cahill 2006, Sengupta et al 2010, Kersten 2014). This is especially important for the metabolic energy needs of the brain which can only use glucose and the ketone body, β-hydroxybutyrate for cellular energy production (Cahill 2006, Owen 2005, Kersten 2014). Therefore, the KE, “ketogenesis (production of ketone bodies)” is critical to supporting general systemic energy homeostasis in fasting events (Cahill 2006, Evans et al 2004, Sengupta et al 2010).

Weight of evidence:
The KER scores for weight of evidence for the KE, “fatty acid beta oxidation” -> the KE, “ketogenesis (production of ketone bodies)” was considered “strong” given that the former serves as a primary source of substrate for the latter (Badman et al. 2007, Potthoff et al. 2009). Interference with ketogenesis, for example by PPARα inhibition, has been demonstrated to inhibit β-hydroxybutyrate production (measured in serum) during fasting events in mice (Badman et al 2007, Potthoff 2009, Sengupta et al 2010). The quantitative understanding score for this KER was considered “moderate” given that weight of evidence for the individual KEs was robust and the results in a study by Badman et al (2007) indicating that metabolism of fatty acid substrates (measured as liver triglycerides) that would otherwise contribute to β-hydroxybutyrate production was additionally inhibited under PPARα knockout. Further, Le May et al (2000) have shown decreased ketogenesis in livers of PPAR null mice linked to impaired mitochondrial hydroxymethylglutaryl-CoA synthase (Hmgcs) gene expression.

Biological plausibility:
Biological plausibility of this KER is strong given the supporting relationships cited in the literature described in the previous bullets above.

Empirical evidence:
As described in the previous sections, there is a fundamental linkage between KEs given that the KE, “fatty acid beta oxidation” produces raw materials that are used in the KE, “ketogenesis (production of ketone bodies)”. It is less clear how essential the former is to a sustainable throughput of the latter especially given that the latter can utilize substrates that can be produced by various other cellular energy processing pathways in addition to mitochondrial fatty acid beta oxidation.

Uncertainties and inconsistencies:
Additional investigations tracing substrate processing, specifically from sources resulting from the KE, “fatty acid beta oxidation” under control as well as starvation conditions would supplement current understanding of the connections between the KE, “fatty acid beta oxidation” and the KE, “ketogenesis (production of ketone bodies)”.

Known modulating factors:
Availability of alternative energy substrates may chance the dynamics of this KER.

Quantitative understanding:
As discussed in the previous sections, the degree to which the, KE “fatty acid beta oxidation” affects the KE, “ketogenesis (production of ketone bodies)” is not well described, neither are modulators of the response-response relationships. Certainly, the pathways are interrelated and connected by PPARα as the master regulator of each process, so additional modulators related to resource availability and cellular signaling require exploration. We are not currently aware of any models available to extrapolate results among KEs.

Response-response relationship:
Unknown.

Time scale:
Unknown.

Feedback loops:
Ketogenesis diminishes after transition from a fasted state to a fed state.

Taxonomic applicability:
The relationships described herein have been primarily established in human and rodent models. Comparative investigations of ketone body formation comparing human and mouse is not well established relative to fatty-acid oxidation comparisons.

References:
Cahill 2006, Evans et al 2004, Sengupta et al 2010), thus KE4 becomes important after short term energy stores (glycogen) become limited (Muoio et al 2002). Le May, et al (2000)
Badman MK, Pissios P, Kennedy AR, Koukos G, Flier JS, Maratos-Flier E: Hepatic fibroblast growth factor 21 is regulated by PPARalpha and is a key mediator of hepatic lipid metabolism in ketotic states. Cell metabolism 2007, 5(6):426-437.
Cahill Jr., G.F., 2006. Fuel metabolism in starvation. Annual Review of Nutrition 26:1e22.
Desvergne B, Wahli W (1999) Peroxisome proliferator-activated receptors: nuclear control of metabolism. Endocrine Reviews 20(5): 649-688. Evans RM, Barish GD, Wang YX: PPARs and the complex journey to obesity. Nat Med 2004, 10(4):355-361.
Evans RM, Barish GD, Wang YX. 2004. Ppars and the complex journey to obesity. Nat Med 10:355-361.
Kersten S. 2014. Integrated physiology and systems biology of PPARalpha. Molecular Metabolism 2014, 3(4):354-371.
Le May et al., 2000. Reduced hepatic fatty acid oxidation in fasting PPARK null mice is due to impaired mitochondrial hydroxymethylglutaryl-CoA synthase gene expression. FEBS Lett. 475: 163-166.
Muoio, D.M., MacLean, P.S., Lang, D.B., Li, S., Houmard, J.A., Way, J.M., Winegar, D.A., Corton, J.C., Dohm, G.L., Kraus, W.E., 2002. Fatty acid homeostasis and induction of lipid regulatory genes in skeletal muscles of peroxisome proliferator-activated receptor (PPAR) alpha knock-out mice. Evidence for compensatory regulation by PPAR delta. J. Biol. Chem. 277, 26089-26097.
Potthoff MJ, Inagaki T, Satapati S, Ding X, He T, Goetz R, Mohammadi M, Finck BN, Mangelsdorf DJ, Kliewer SA et al: FGF21 induces PGC-1α and regulates carbohydrate and fatty acid metabolism during the adaptive starvation response. Proceedings of the National Academy of Sciences 2009, 106(26):10853-10858.
Sengupta S, Peterson TR, Laplante M, Oh S, Sabatini DM: mTORC1 controls fasting-induced ketogenesis and its modulation by ageing. Nature 2010, 468(7327):1100-1104.